Organism: Staphylococcus haemolyticus (strain JCSC1435)

Member: 1,4-dihydroxy-2-naphthoyl-CoA synthase, gene menB (SH1917), UniProt Q4L549, EC 4.1.3.36
  2-succinylbenzoyl-CoA + H(+) = 1,4-dihydroxy-2-naphthoyl-CoA + H2O [RHEA:26562]
  Cofactors: hydrogencarbonate
  Function: Converts o-succinylbenzoyl-CoA (OSB-CoA) to 1,4-dihydroxy-2-naphthoyl-CoA (DHNA-CoA).
  Evidence for the pathway: by sequence model
Member: 2-succinyl-5-enolpyruvyl-6-hydroxy-3-cyclohexene-1-carboxylate synthase, gene menD (SH1919), UniProt Q4L547, EC 2.2.1.9
  isochorismate + 2-oxoglutarate + H(+) = 5-enolpyruvoyl-6-hydroxy-2-succinyl-cyclohex-3-ene-1-carboxylate + CO2 [RHEA:25593]
  Cofactors: Mg(2+), Mn(2+), thiamine diphosphate
  Function: Catalyzes the thiamine diphosphate-dependent decarboxylation of 2-oxoglutarate and the subsequent addition of the resulting succinic semialdehyde-thiamine pyrophosphate anion to isochorismate to yield 2-succinyl-5-enolpyruvyl-6-hydroxy-3-cyclohexene-1-carboxylate (SEPHCHC).
  Evidence for the pathway: by sequence model

Sub-pathway: menaquinol from 1,4-dihydroxy-2-naphthoate
Step 2 of 2: Demethylmenaquinone methyltransferase, gene menG (SH1443), UniProt Q4L6H3, EC 2.1.1.163
  a 2-demethylmenaquinol + S-adenosyl-L-methionine = a menaquinol + S-adenosyl-L-homocysteine + H(+) [RHEA:42640]
  Function: Methyltransferase required for the conversion of demethylmenaquinol (DMKH2) to menaquinol (MKH2).
  Evidence for the pathway: by sequence model

Pathway: menaquinone biosynthesis (quinol/quinone metabolism) in Staphylococcus haemolyticus (strain JCSC1435).
